Ortholog: calcineurin B homologous protein 1
KEGG ortholog K17610
Symbol: CHP, CHP1

Diseases:
  Spastic ataxia (H01351)

Functional classification:
  KEGG Orthology (KO) > Brite Hierarchies > Protein families: metabolism > Protein phosphatases and associated proteins
  Protein phosphatases and associated proteins > Protein serine/threonine phosphatases > Phosphoprotein phosphatases (PPPs) > Calcineurin (PPP3/ PP2B) > Regulatory subunits

Genes in model organisms:
  Homo sapiens (human): CHP1
  Mus musculus (house mouse): Gm20056, Chp1
  Drosophila melanogaster (fruit fly): CG14362, elm, CG32812
  Caenorhabditis elegans (nematode): chpf-2, pbo-1, chpf-1
  Rattus norvegicus (rat): 120102456, Chp1l1, Chp1
  Danio rerio (zebrafish): chp1

Cross-references:
  COG: COG5126
  GO: 0048306 0015459 0004860

References:
  Lin X et al. Inhibition of calcineurin phosphatase activity by a calcineurin B homologous protein. J Biol Chem 274:36125-31 (1999) doi:10.1074/jbc.274.51.36125
